Organism: Homo sapiens

Complexes listed under this subunit:
1. [this subunit] x4 [PDB; PDB:7sul]
2. PDCD6 x2, [this subunit] x2 [PDB; PDB:3wxa]

Subunit: SEC31A